MNXR148154: Nucleoside-2',3'-cyclic-phosphate 3'-nucleotidohydrolase

Reaction: 2',3'-Cyclic nucleotide + H2O = Nucleoside 3'-phosphate
Not balanced or not checked.
Compounds:
- 2',3'-Cyclic nucleotide (MNXM726018; seedM:cpd00913), C5H7O6P*, charge -1, SMILES [*][C@@H]1O[C@H](CO)[C@H]2OP(=O)([O-])O[C@H]21
- H2O (WATER; mnx:WATER), H2O, charge 0, SMILES [H]O[H]
- Nucleoside 3'-phosphate (MNXM726506; seedM:cpd02164), C5H8O7P*, charge -2, SMILES [*][C@@H]1O[C@H](CO)[C@@H](OP(=O)([O-])[O-])[C@H]1O
EC numbers: 3.1.4.16 (2',3'-cyclic-nucleotide 2'-phosphodiesterase)

The same reaction in each source database:
- ModelSEED rxn02454 (Nucleoside-2',3'-cyclic-phosphate 3'-nucleotidohydrolase; R03423): H2O + 2',3'-Cyclic nucleotide = H+ + Nucleoside 3'-phosphate
